MNXR204153: reaction in the MetaNetX namespace

Reaction: UDP (MNXM1102128) + keratan sulfate II biosynthesis, precursor 8 (MNXM1560656) + 2 H(+) (MNXM1) = UDP-N-acetyl-alpha-D-glucosamine (MNXM1104529) + keratan sulfate II biosynthesis, precursor 7 (MNXM1560655)
Mass and charge balanced.
Compounds:
- UDP (MNXM1102128; chebi:58223), C9H11N2O12P2, charge -3, SMILES O=C1C=CN([C@@H]2O[C@H](COP(=O)([O-])OP(=O)([O-])[O-])[C@@H](O)[C@H]2O)C(=O)N1
- keratan sulfate II biosynthesis, precursor 8 (MNXM1560656; vmhM:ksii_core4_pre8), C80H124N8O59S, charge -8, SMILES CC([O-])=NC1C(O)C[C@@](O[C@@H]2[C@H](O)[C@@H](O)[C@@H](O[C@@H]3[C@@H](O)[C@H](N=C(C)[O-])[C@H](O[C@@H]4[C@@H](O)[C@H](N=C(C)[O-])[C@H](O[C@@H]5[C@H](O)[C@@H](N=C(C)[O-])C(OC[C@H](N)C(=O)[O-])O[C@@H]5CO)O[C@H]4CO)O[C@H]3CO)O[C@@H]2CO)(C(=O)O)OC1C(O[C@@H]1O[C@@H](CO)[C@H](O[C@H]2O[C@H](CO)[C@H](O[C@@H]3O[C@@H](CO)[C@H](OS(=O)(=O)O[C@H]4O[C@H](CO)[C@H](O[C@@H]5O[C@@H](CO)[C@H](O)[C@@H](O)[C@@H]5N=C(C)[O-])[C@H](O)[C@H]4O)[C@@H](O)[C@@H]3N=C(C)[O-])[C@H](O)[C@H]2O)[C@@H](O)[C@@H]1N=C(C)[O-])C(O)CO
- H(+) (MNXM1; mnx:PROTON), H, charge 1, SMILES [H+]
- UDP-N-acetyl-alpha-D-glucosamine (MNXM1104529; chebi:57705), C17H25N3O17P2, charge -2, SMILES CC(=O)N[C@H]1[C@@H](OP(=O)([O-])OP(=O)([O-])OC[C@H]2O[C@@H](N3C=CC(=O)NC3=O)[C@H](O)[C@@H]2O)O[C@H](CO)[C@@H](O)[C@@H]1O
- keratan sulfate II biosynthesis, precursor 7 (MNXM1560655; vmhM:ksii_core4_pre7), C72H112N7O54S, charge -7, SMILES CC([O-])=NC1C(O)C[C@@](O[C@@H]2[C@H](O)[C@@H](O)[C@@H](O[C@@H]3[C@@H](O)[C@H](N=C(C)[O-])[C@H](O[C@@H]4[C@@H](O)[C@H](N=C(C)[O-])[C@H](O[C@@H]5[C@H](O)[C@@H](N=C(C)[O-])C(OC[C@H](N)C(=O)[O-])O[C@@H]5CO)O[C@H]4CO)O[C@H]3CO)O[C@@H]2CO)(C(=O)O)OC1C(O[C@@H]1O[C@@H](CO)[C@H](O[C@H]2O[C@H](CO)[C@H](O[C@@H]3O[C@@H](CO)[C@H](OS(=O)(=O)O[C@H]4O[C@H](CO)[C@H](O)[C@H](O)[C@H]4O)[C@@H](O)[C@@H]3N=C(C)[O-])[C@H](O)[C@H]2O)[C@@H](O)[C@@H]1N=C(C)[O-])C(O)CO

The same reaction in each source database:
- VMH AG13T18g: UDP-N-acetyl-alpha-D-glucosamine(2-) + keratan sulfate II biosynthesis, precursor 7 => h + UDP + keratan sulfate II biosynthesis, precursor 8
